hexadecanoic acid
Type: small molecule
Organism: Homo sapiens
Identifier: CHEBI:15756

Targets:
- hexadecanoic acid (small molecule) up-regulates the activity of FFAR1 by chemical activation. PMID 31160049
- hexadecanoic acid (small molecule) up-regulates the quantity of palmitoyl-CoA (small molecule) as its precursor. PMID 21242590